SynGO synapse annotation of Fmr1
GO-CAM causal activity model. Organism: Rattus norvegicus.
Rationale: Fig. 7: Electron micrographs demonstrating FMRP localization in dendritic spines in cerebral cortex and hippocampus near PSD. 20/2/2017 Pim: -cytosol inferred from EM pictures and absence of membrane-localizing domains.. Experimental description: Rats (P12-P15) were anesthetized and intracardially perfused.

Annotated activities:
1. activity of Fmr1 [PMID 9144248]
   occurs in: postsynaptic cytosol (part of glutamatergic synapse (part of cerebral cortex)) [PMID 9144248]

2. activity of Fmr1 [PMID 9144248]
   occurs in: postsynaptic cytosol (part of Schaffer collateral - CA1 synapse) [PMID 9144248]

Gene products: Fmr1